An enzyme

## Reaction
  4-trimethylammoniobutanoate + 2-oxoglutarate + O2 = 3-hydroxy-4-trimethylammoniobutanoate + succinate + CO2

## Reactions in KEGG
  4-Trimethylammoniobutanoate + 2-Oxoglutarate + Oxygen <=> Carnitine + Succinate + CO2 (R02397)

## Substrates
  4-trimethylammoniobutanoate; 2-oxoglutarate; O2

## Products
  3-hydroxy-4-trimethylammoniobutanoate; succinate; CO2

## Pathways
  Lysine degradation (map00310)
  Metabolic pathways (map01100)

This enzyme is gamma-butyrobetaine dioxygenase.
EC 1.14.11.1
Class: Oxidoreductases > Acting on paired donors, with incorporation or reduction of molecular oxygen > With 2-oxoglutarate as one donor, and incorporation of one atom of oxygen into each donor
Systematic name: 4-trimethylammoniobutanoate,2-oxoglutarate:oxygen oxidoreductase (3-hydroxylating)
Also called: alpha-butyrobetaine hydroxylase; gamma-butyrobetaine hydroxylase; butyrobetaine hydroxylase

## Comment
  Requires Fe2+ and ascorbate.

## Orthologs
  gamma-butyrobetaine dioxygenase (BBOX1, K00471): human BBOX1

## History
  EC 1.14.11.1 created 1972

## References
  Lindstedt G and Lindstedt S. Cofactor requirements of gamma-butyrobetaine hydroxylase from rat liver. J Biol Chem 245:4178-86 (1970) PMID:4396068
